D-myo-inositol (1,3,4)-trisphosphate biosynthesis

3 reactions in ModelSEED biochemistry, ordered through shared intermediates.

1. D-myo-Inositol 1,3,4,5-tetrakisphosphate 5-phosphohydrolase (rxn02458): H2O + Inositol 1,3,4,5-tetrakisphosphate <=> Phosphate + Inositol 1,3,4-trisphosphate. EC 3.1.3.56; dG'0 -0.6 +/- 0.4 kcal/mol (eQuilibrator)
2. ATP:1D-myo-inositol-1,4,5-trisphosphate 3-phosphotransferase (rxn02460): ATP + Ins(1,4,5)P3 <=> ADP + H+ + Inositol 1,3,4,5-tetrakisphosphate. EC 2.7.1.127; dG'0 -5.7 +/- 0.4 kcal/mol (eQuilibrator)
3. D-myo-Inositol 1,3,4,5-tetrakisphosphate 3-phosphohydrolase (rxn02461): H2O + Inositol 1,3,4,5-tetrakisphosphate <=> Phosphate + Ins(1,4,5)P3. EC 3.1.3.62; dG'0 -0.6 +/- 0.4 kcal/mol (eQuilibrator)

Classes: Cyclitol Biosynthesis; Sugar Alcohol Biosynthesis; Sugar Derivative Biosynthesis; Phospholipid Biosynthesis; Fatty Acid and Lipid Biosynthesis; Secondary Metabolite Biosynthesis

Contained in: superpathway of D-myo-inositol (1,4,5)-trisphosphate metabolism; superpathway of inositol phosphate compounds